Protoheme biosynthesis in Pseudomonas entomophila (strain DSM 28517 / CCUG 61470 / CECT 7985 / L48)

Class: Porphyrin-containing compound metabolism

Sub-pathway: protoheme from protoporphyrin-IX
Step 1 of 1: Ferrochelatase, gene hemH (PSEEN0886), UniProt Q1IEW1, EC 4.98.1.1
  heme b + 2 H(+) = protoporphyrin IX + Fe(2+) [RHEA:22584]
  Location: Cytoplasm
  Function: Catalyzes the ferrous insertion into protoporphyrin IX.
  Evidence for the pathway: by sequence model
